EC 2.3.2.5: glutaminyl-peptide cyclotransferase

Other names: glutaminyl cyclase; glutaminyl-tRNA cyclotransferase
Class: Transferases (EC 2.-.-.-) > Acyltransferases (EC 2.3.-.-) > Aminoacyltransferases (EC 2.3.2.-)
Reaction catalysed:
- N-terminal L-glutaminyl-[peptide] = N-terminal 5-oxo-L-prolyl-[peptide] + NH4(+)
Rhea reactions: N-terminal L-glutaminyl-[peptide] = N-terminal 5-oxo-L-prolyl-[peptide] + NH4(+) (RHEA:23652)
Comments:
- Involved in the formation of thyrotropin-releasing hormone and other biologically active peptides containing N-terminal pyroglutamyl residues.
- The enzyme from papaya also acts on glutaminyl-tRNA.

Swiss-Prot proteins (17 in 13 organisms):
- Arabidopsis thaliana (Mouse-ear cress): QCT (Q84WV9)
- Boiga dendrophila (Mangrove snake) (Gold-ringed cat snake): QPCT (A7ISW2)
- Boiga irregularis (Brown tree snake) (Coluber irregularis): QPCT (A7ISW1)
- Bos taurus (Bovine): QPCTL (Q0V8G3), QPCT (Q28120)
- Bothrops jararaca (Jararaca) (Bothrops jajaraca): QPCT (Q9YIB5)
- Crotalus atrox (Western diamondback rattlesnake): QPCT (P0CV92)
- Dictyostelium discoideum (Social amoeba): qpct (Q54B14)
- Drosophila melanogaster (Fruit fly): QC (Q9VRQ9), isoQC (Q86PD7)
- Gloydius blomhoffii (Mamushi) (Agkistrodon halys blomhoffi): QPCT (Q90YA8)
- Homo sapiens (Human): QPCTL (Q9NXS2), QPCT (Q16769)
- Ixodes scapularis (Black-legged tick) (Deer tick): Qptc (B7QK46)
- Macaca fascicularis (Crab-eating macaque) (Cynomolgus monkey): QPCTL (Q4R942)
- Mus musculus (Mouse): Qpctl (Q8BH73), Qpct (Q9CYK2)
